# Sema4a
Organism: Mus musculus
Protein name: Semaphorin-4A

Ligands in cell-cell communication lists:
Plxnd1 (Plexin-D1): listed by Baccin 2020; most lists have ligand and receptor the other way round; membrane ligand; curators' verdict: correct; PMID 17318185